Simulated visually guided saccade task and hypothesized corticobasal ganglia circuit
Dopaminergic Control of Motivation and Reinforcement Learning: A Closed-Circuit Account for Reward-Oriented Behavior. Kenji Morita, et al. J Neurosci. 2013 May 15;33(20):8866-8890. PMC6618820, Figure 1

Simulated visually guided saccade task and hypothesized corticobasal ganglia circuit. A, The simulated task. On each trial, a target appears pseudorandomly at the left or right, and a correct response is followed by either large or small reward. Contingency between the target location and the reward amount is fixed for each block (20–28 trials) and alternated across blocks. B, Hypothesized structure and operation of the corticobasal ganglia circuit. Target location is represented by a subset of a major subtype of corticostriatal neurons, CCS cells, that predominantly target striatonigral (direct pathway) dMSNs () (left). These CCS cells activate dMSNs, which then inhibit the SNr and thereby disinhibit the SC to initiate a saccade. Meanwhile, the CCS cells also activate, via unidirectional projections (), another major subtype of corticostriatal neurons, CPn/PT cells, which predominantly target striatopallidal (indirect pathway) iMSNs (). These CPn/PT cells sustain their activity via strong facilitatory recurrent excitation (), whereas the activity of CCS cells declines because of their weaker and depressive recurrent excitation. When reward is obtained (right), dopamine neurons in the SNc receive excitatory inputs representing the value (amount) of the obtained reward from the neurons in the PPN. The SNc dopamine neurons also receive inhibitory inputs from the collaterals of SNr neurons, which are disinhibited by the iMSNs downstream of the still active CPn/PT cells. Given that the CPn/PT cells represent the location of the saccadic target and that the iMSNs represent the reward value predicted from that location, the SNr → SNc inhibition represents the reversed-sign predicted reward value. Thus, together with the input from the PPN, the dopamine neurons compute reward prediction error. The resulting phasic dopamine response induces proportional plastic changes of the synaptic strength between the CCS cells and dMSNs so that the activity of dMSNs can represent updated reward value predictions. At the synapses between the CPn/PT cells and iMSNs, sustained inputs from the CPn/PT cells cause adenosine accumulation and glutamate spillover. Phasic increase in dopamine then stimulates the signaling cascade downstream of the adenosine A2A receptors, leading to LTP, whereas phasic decrease in dopamine causes LTD through the signaling cascade downstream of mGluR5. In consequence, the activity of iMSNs can also represent updated reward value predictions. Notably, molecular mechanisms of plasticity induction, as well as structures between the striatum (Str) and the dopamine neurons, including the SNr, were not explicitly modeled, and our model can be also compatible with recent findings that the dopamine neurons are regulated by the LHb neurons, which are then driven by GPb (A,B). Also notably, although not explicitly illustrated here, we implicitly assumed that the striatum and the SNr are topographically organized and only a portion of neurons having the corresponding saccadic response fields, rather than an entire population, is activated in the task. C, Model equations used for the simulations shown in , , and . xCCS and xCPn indicate the activity of the CCS cells and the CPn/PT cells that represent the left-target location (value of 1 is arbitrary; for details, see Materials and Methods), xdMSN and xiMSN indicate the population activity of dMSNs and iMSNs, respectively, xPPN indicates the activity of the PPN neurons, and xDA indicates the response of dopamine neurons compared with its baseline activity. w(n) indicates the strength of the connections between the CCS cells and dMSNs and those between the CPn/PT cells and iMSNs in the nth left-target trial [note that we assumed that CCS–dMSN and CPn/PT–iMSN connections are updated in the same way and so described their strength by the single variable w(n)]. f1 and f2 represent the input–output functions of dMSNs and iMSNs, respectively: these functions are assumed to be a threshold–linear function under the presence of tonic dopamine (). α represents the learning rate. γ represents the (relative) strength/efficacy of the direct pathway over the indirect pathway, and it corresponds to the time discount factor defined in the TD reinforcement learning algorithms (C). The gray parts in the equations will be modified in the elaborated model used for the simulations shown in .
